Kinetic measurements of one enzymatic reaction
Phaseolus aureus: sucrose synthase (EC 2.4.1.13), SS1 (Q01390). Source: The purification and properties of sucrose synthetase from etiolated Phaseolus aureus seedlings (PMID 4624446).
  forward direction; tissue seedling; rate law Michaelis-Menten; pH 7.5, 25 °C; Km(TDP) 0.0003 M

Reaction: Sucrose + TDP <-> D-Fructose + TDPglucose (SABIO-RK)